3-keto-C16-CoA (cpd16782) in ModelSEED biochemistry

Formed in:
- H+ + Malonyl-CoA + Myristoyl-CoA <=> CoA + CO2 + 3-keto-C16-CoA (rxn12901)
- NAD + 3-hydroxy-C16-CoA <=> NADH + H+ + 3-keto-C16-CoA (rxn12966)
Consumed in:
- NADPH + H+ + 3-keto-C16-CoA <=> NADP + 3-hydroxy-C16-CoA (rxn13000)
- CoA + 3-keto-C16-CoA <=> Acetyl-CoA + Myristoyl-CoA (rxn13051)